Organism: Pseudomonas aeruginosa PAO1
Location: Periplasmic
General function: transport, oligopeptide transport
Specific function: transporter activity, oligopeptide transporter activity

Protein: NppA2 probable binding protein component of ABC transporter (nppA2, PA1810); also called oppB